# Tonsillar cancer
KEGG disease H01509
Category: Cancer

Tonsillar cancer (TC) is the most common oropharyngeal cancer and tumours are mainly squamous cell carcinomas. Traditionally, risk factors for the development of TC include the use of alcohol and/or tobacco, however a significant proportion of new cases develop in young patients without these risk factors. Recent investigation suggests that human papilloma virus (HPV) may serve as an etiology in such cases and represent a unique risk factor in a sub-set of patients. Compared with HPV-negative TC, HPV-positive TC showed a strong association with p16 overexpression, and an inverse association with EGFR amplification. HPV-16 integration status was strongly associated with c-myc amplification and HIF-1a overexpression. HPV-16 integration could be directly related to tonsillar carcinogenesis initially in tonsillar crypts, followed by cell cycle aberration such as p16 overexpression related to the G1-S phase.

## Genes
- CDKN2A (overexpression) (cyclin dependent kinase inhibitor 2A)
- MYC (amplification) (MYC proto-oncogene, bHLH transcription factor)
- HIF1A (overexpression) (hypoxia inducible factor 1 subunit alpha)

## Pathogens
- Human papillomavirus type 16

## Pathways
- HIF-1 signaling pathway (hsa04066)
- Human papillomavirus infection (hsa05165)

## Parent group
- Head and neck cancer
- Solid tumor

## Classification
- Human diseases in ICD-11 classification > 02 Neoplasms > Malignant neoplasms, except primary neoplasms of lymphoid, haematopoietic, central nervous system or related tissues > Malignant neoplasms, stated or presumed to be primary, of specified sites, except of lymphoid, haematopoietic, central nervous system or related tissues > Malignant neoplasms of lip, oral cavity or pharynx > 2B69  Malignant neoplasms of tonsil

## Cross-references
- ICD-11: 2B69
- MeSH: D014067

## References
- Genden EM et al. Current management of tonsillar cancer. Oral Oncol 39:337-42 (2003) PMID:12676252 [description, carcinogen, tumor type]
- Ramqvist T et al. Human papillomavirus and tonsillar and base of tongue cancer. Viruses 7:1332-43 (2015) PMID:25803099 [carcinogen, marker]
- Dahlstrand H et al. Human papillomavirus accounts both for increased incidence and better prognosis in tonsillar cancer. Anticancer Res 28:1133-8 (2008) PMID:18505048 [carcinogen, tumor type]
- Kim SH et al. HPV integration begins in the tonsillar crypt and leads to the alteration of p16, EGFR and c-myc during tumor formation. Int J Cancer 120:1418-25 (2007) PMID:17205528 [description, gene, carcinogen]
- Syrjanen S. HPV infections and tonsillar carcinoma. J Clin Pathol 57:449-55 (2004) PMID:15113849 [carcinogen, tumor type]
